Organism: Methanocella arvoryzae (strain DSM 22066 / NBRC 105507 / MRE50)

Sub-pathway: L-isoleucine from 2-oxobutanoate
Step 2 of 4: Ketol-acid reductoisomerase (NADP(+)), gene ilvC (UNCMA_27190), UniProt Q0W834, EC 1.1.1.86
  (2R)-2,3-dihydroxy-3-methylbutanoate + NADP(+) = (2S)-2-acetolactate + NADPH + H(+) [RHEA:22068]
  (2R,3R)-2,3-dihydroxy-3-methylpentanoate + NADP(+) = (S)-2-ethyl-2-hydroxy-3-oxobutanoate + NADPH + H(+) [RHEA:13493]
  Cofactors: Mg(2+)
  Evidence for the pathway: by sequence model

Pathway: L-isoleucine biosynthesis (amino-acid biosynthesis) in Methanocella arvoryzae (strain DSM 22066 / NBRC 105507 / MRE50).
